GDNF
Organism: Homo sapiens
Protein name: Glial cell line-derived neurotrophic factor

Receptors in cell-cell communication lists:
GFRA1 (GDNF family receptor alpha-1): listed by Baccin 2019 (via LIANA), CellTalkDB, Cellinker (via LIANA), ConnectomeDB2025, HPMR (via LIANA), Kirouac 2010 (via LIANA), LRdb, NicheNet v1, NicheNet v2, OmniPath ligrecextra, Qiao 2014, Ramilowski 2015, connectomeDB2020, iTALK; secreted ligand; literature supported; stimulation; PMID 14514671, 8674117, 9482105, 9883723, 11544105, 20473317, 11106404, 9182803, 9407096, 10829012, 31535977
RET (Proto-oncogene tyrosine-protein kinase receptor Ret): listed by Baccin 2019 (via LIANA), CellTalkDB, Cellinker (via LIANA), ConnectomeDB2025, HPMR (via LIANA), LRdb, NicheNet v1, NicheNet v2, OmniPath ligrecextra, Qiao 2014, Ramilowski 2015, connectomeDB2020, iTALK; secreted ligand; literature supported; stimulation; PMID 9182803, 9482105, 14514671, 8674117, 25684228, 11106404, 25675305, 23429478, 23331499, 22751117, 31535977
GFRA2 (GDNF family receptor alpha-2): listed by Baccin 2019 (via LIANA), CellTalkDB, Cellinker (via LIANA), ConnectomeDB2025, LRdb, NicheNet v1, NicheNet v2, OmniPath ligrecextra, Qiao 2014, Ramilowski 2015, connectomeDB2020, iTALK; secreted ligand; literature supported; stimulation; PMID 9182803, 9407096, 10829012, 9192898
EDNRB (Endothelin receptor type B): listed by CellTalkDB, LIANA consensus, LRdb, OmniPath ligrecextra, Ramilowski 2015, iTALK; putative; PMID 32196115
GFRA1+RET: listed by CellChatDB (via LIANA), CellChatDB v2, CellPhoneDB (via LIANA), ICELLNET (via LIANA), LIANA consensus, OmniPath ligrecextra; GDNF signalling; secreted signaling; PMID 11544105, 25242331
GFRA3 (GDNF family receptor alpha-3): listed by CellTalkDB, LIANA consensus, LRdb, NicheNet v1, OmniPath ligrecextra; predicted; PMID 32196115
NCAM1 (Neural cell adhesion molecule 1): listed by CellPhoneDB (via LIANA), ConnectomeDB2025, NicheNet v1, NicheNet v2; inferred from the human pair; predicted; PMID 12837245
SLC44A5 (Choline transporter-like protein 5): listed by LRdb, OmniPath ligrecextra, Ramilowski 2015, iTALK; putative
GFRA2+RET: listed by ICELLNET (via LIANA), LIANA consensus
RET+GFRA1: listed by CellPhoneDB v5, ICELLNET v2; ligand-receptor; Growth factor: GDNF family; PMID 25242331
AGTRAP (Type-1 angiotensin II receptor-associated protein): listed by NicheNet v1; predicted
GFRA4 (GDNF family receptor alpha-4): listed by NicheNet v1; predicted
PIK3CB (Phosphatidylinositol 4,5-bisphosphate 3-kinase catalytic subunit beta isoform): listed by NicheNet v1; predicted
RET+GFRA2: listed by ICELLNET v2; Growth factor: GDNF family; PMID 9182803
SDC3 (Syndecan-3): listed by ConnectomeDB2025; PMID 21200028